Inhibition of 11β-hydroxylase leading to decresed population trajectory
Adverse outcome pathway 349, AOP-Wiki. Short name: 11β-hydroxylase inhibition,  infertility in fish
OECD status: Under Development

Abstract:
This AOP links inhibition of 11β-hydroxylase to reproductive toxicity in fish. The present AOP suggests the inhibition of 11β-hydroxylase mediated adverse outcome (AO) in fishes. In teleost, cyp11c1 encodes 11β-hydroxylase, one of the critical enzymes mediating testosterone conversion to 11β-(OH) testosterone, critical for biosynthesis of 11-KT and 11-deoxycortisol to cortisol in the differentiating gonads of both sexes at the juvenile stage. Qifeng Zhang et al, 2020 showed that the 11β-hydroxylase knockout male fish showed delayed and prolonged juvenile ovary-to-testis transition and displayed defective spermatogenesis at the adult stage, significantly reduced 11-KT and cortisol levels. Male zebrafish are infertile, have smaller testis, possess very little spermatozoa volume, and exhibit defective secondary sexual characteristics (Tang H et al.2018).

Events in order:
1. Molecular initiating event: 11β-hydroxylase inhibition [molecular level]
2. Key event: Cortisol and 11β-(OH) testosterone decreased [cellular level]
3. Key event: Decreased,  plasma 11-ketotestosterone level [tissue level]
4. Key event: Decreased plasma Cortisol level [tissue level]
5. Key event: Decreased spermatogenesis [organ level]
6. Key event: decreased oocyte maturation [organ level]
7. Key event: decreased, Fertility [individual level]
8. Adverse outcome: Decrease, Population growth rate [population level]

Causal links:
- 11β-hydroxylase inhibition leads to Cortisol and 11β-(OH) testosterone decreased (adjacent, evidence high, quantitative understanding moderate)
- Cortisol and 11β-(OH) testosterone decreased leads to Decreased,  plasma 11-ketotestosterone level (adjacent, evidence high, quantitative understanding moderate)
- Cortisol and 11β-(OH) testosterone decreased leads to Decreased plasma Cortisol level (adjacent, evidence high, quantitative understanding moderate)
- Decreased,  plasma 11-ketotestosterone level leads to Decreased spermatogenesis (adjacent, evidence moderate, quantitative understanding moderate)
- Decreased plasma Cortisol level leads to decreased oocyte maturation (adjacent, evidence moderate, quantitative understanding moderate)
- Decreased spermatogenesis leads to decreased, Fertility (adjacent, evidence high, quantitative understanding high)
- decreased oocyte maturation leads to decreased, Fertility (adjacent, evidence high, quantitative understanding high)
- decreased, Fertility leads to Decrease, Population growth rate (adjacent, evidence high, quantitative understanding high)

Prototypical stressors: Metyrapone (CAS 54-36-4); Lysodren, Mitotan, Mitotane (CAS 164203-73-0); Etomidate (CAS 33125-97-2); Ketoconazole (CAS 65277-42-1); Osilodrostat(LCI699)

Taxa (evidence): fish (moderate)
Life stages: Adult, reproductively mature (high)
Sex: Mixed (high)

Background:
11β-hydroxylase is prominently expressed in the Leydig cells of the testis in teleost. Ribas L, et al, 2017 reported that elevated cortisol, primary glucocorticoid, during the stress response might play a role in teleost's masculinization. Cortisol has also been cross talked to be involved in reproduction and sex differentiation at a proper level for the success of spawning, oocyte maturation, and the survival of progeny in teleosts. In females, the 11β-hydroxylase knockout females showed less spawned eggs and the eggs were defective in germinal vesicle breakdown. Stress conditions or inhibition of 11β-hydroxylase activities finally decreased 11KT and cortisol in the Leydig and Sertoli cells. Taken together, the inhibitors of 11β-hydroxylase (i.e metyrapone, lysodren, eomidate and ketoconazole etc.) could result in decreased 11-KT and cortisol, subsequently, leading to impairment of spermatogenesis and oocyte maturation and ovulation. Acknowledgements: This research was supported by the National Research Council of Science & Technology(NST) grant by the Korea government (MSIP) (No. CAP-17-01-KIST Europe)

Regulatory relevance (Decrease, Population growth rate):
Maintenance of sustainable fish and wildlife populations (i.e., adequate to ensure long-term delivery of valued ecosystem services) is a widely accepted regulatory goal upon which risk assessments and risk management decisions are based.

Overall assessment:
To do | Expected duration
Building the AOP frame | Development of KEs | 3 month
Production of experimental data for in vitro/in vivo | 18 month
Overall assessment of the AOP | Biological domain of applicability | 3 month
Essentiality of all KEs | 3 month
Evidence supporting all KERs | 5 month
Quantitative WoE considerations | 5 month
Quantitative understanding for each KER | 6 month

Potential applications:
This AOP is designed to estimate changes in the trajectory of fishes by potential inhibitors. Decreased trajectory applicable to both sex in the fish which is a potential endpoint for endocrine disruptions by inhibition of 11β-hydroxylase. The proposed endpoint will provide a useful high throughput risk assessment screening tool for possible chemicals. Consequently, this AOP can be applied to the prediction of VMG-eco and relevant to EDTA caused by the inhibition of 11β-hydroxylase.

References:
- Zebrafish cyp11c1 Knockout Reveals the Roles of 11-ketotestosterone and Cortisol in Sexual Development and Reproduction. Endocrinology 2020 Jun 1;161(6):bqaa048.
- Appropriate rearing density in domesticated zebrafish to avoid masculinization: links with the stress response, J Exp Biol. 2017;220(Pt 6):1056-1064
- Loss of Cyp11c1 Causes Delayed Spermatogenesis Due to the Absence of 11-ketotestosterone. J Endocrinol 2020 Mar;244(3):487-499.
- The Onset of Spermatogenesis in Fish. Ciba Found Symp 1994;182:255-67; discussion 267-70.
- Impaired Spermatogenesis in the Japanese Eel, Anguilla Japonica: Possibility of the Existence of Factors That Regulate Entry of Germ Cells Into Meiosis. Dev Growth Differ 1997 Dec;39(6):685-91
- Zebrafish 20β-Hydroxysteroid Dehydrogenase Type 2 Is Important for Glucocorticoid Catabolism in Stress Response PLOS 2013 8 (1) e54851
- A newly cyp11c1-GFP transgenic zebrafish model to study corticosteroidogenesis and its perturbation by endocrine active substances at early developmental stages. Conference paper
- Large-scale transcriptome sequencing reveals novel expression patterns for key sex-related genes in a sex-changing fish. Biol Sex Differ. 2015; 6: 26.
- A Critical Role of Follicle-Stimulating Hormone (Fsh) in Mediating the Effect of Clotrimazole on Testicular Steroidogenesis in Adult Zebrafish. Toxicology 2012 Aug 16;298(1-3):30
- Maternal stress and fish reproduction: The role of cortisol revisited Fish and Fisheries November 2018, Nov, 19(6) Pages 1016-1030
- Effects of steroid hormones on in vitro oocyte maturation in white sturgeon (Acipenser transmontanus)Fish Physiology and Biochemistry, 2000 volume 23, pages317–325
- Some aspects of oocyte maturation in catfish Journal of Steroid Biochemistry Volume 11, Issue 1, Part 3, July 1979, Pages 701-707
-
The in vitro metabolism of cortisol by ovarian follicles of rainbow trout (Oncorhynchus mykiss): comparison with ovulated oocytes and pre-hatch embryos Reproduction, Pages 713–722 Volume 144: Issue 6